Causal activity model. Organism: Danio rerio.

1. activity of tgds [mutant phenotype: PMID 41159851]
   is causally upstream of or within rhamnose biosynthetic process [mutant phenotype: PMID 41159851]

2. activity of tgds [mutant phenotype: PMID 41159851]
   is causally upstream of or within regulation of cartilage development [mutant phenotype: PMID 41159851]

Gene products: tgds

Model: Rhamnose biosynthetic process enabled by tgds Drer